Possible Homo sapiens genes, matched automatically to the figure's text: CDC42, RAC1, PAK2, SRC
Possible Mus musculus genes, matched automatically to the figure's text: Cdc42, Rac1, Pak2, Src

Caption: In rat pancreatic acinar cells CCK-induced PAK2 activation is mediated by activation of CDC42/Rac1, Src and PKC []. Activation of PAK2 is needed to stimulate several signaling kinases including MAPKs (p42/44, JNK), FAKs (p125FAK, PYK2) and scaffolding proteins (paxillin, p130CAS) that are important in mediating numerous cellular functions. Activation of PAK2 has a unique dual role in altering activity of the PI3K-Akt pathway being required for stimulation of p85, but also mediating inhibition of AKT activity via dephosphorylation of Akt, which a previous study proposes requires activation of phosphatases in a PKC-dependent manner [].
Paper: The p21-activated kinase, PAK2, is important in the activation of numerous pancreatic acinar cell signaling cascades and in the onset of early pancreatitis events. Bernardo Nuche-Berenguer, et al. Biochim Biophys Acta. ;1862(6):1122-1136. PMC4846574, F12
Pathway figure: P21-activated kinase, PAK2, is important in the activation of numerous pancreatic acinar cell signaling cascades and in the onset of early pancreatitis events
